Type: chemical
Organism: Homo sapiens

Targets:
1. [this chemical] down-regulates the activity of AR by chemical inhibition. PMID 18571420

Regulator: flutamide
Identifier: CHEBI:5132